MNXR156743: Exchange of Dihomo-Gamma-Linolenoyl Ethanolamide

Reaction: Dihomo-Gamma-Linolenoyl Ethanolamide [side 1] = Dihomo-Gamma-Linolenoyl Ethanolamide [side 2]
Mass and charge balanced. Transport between compartments.
Compounds:
- Dihomo-Gamma-Linolenoyl Ethanolamide (MNXM744690; biggM:diholineth), C22H39NO2, charge 0, SMILES CCCCC/C=C/C/C=C/C/C=C/CCCCCCC(=O)NCCO

The same reaction in each source database:
- BiGG EX_diholineth_e (Exchange of Dihomo-Gamma-Linolenoyl Ethanolamide): Dihomo-Gamma-Linolenoyl Ethanolamide [model boundary] = Dihomo-Gamma-Linolenoyl Ethanolamide [extracellular]
